Organism: Homo sapiens
Source: Matrisome, functional category of intercellular communication
Parent category: ligand

Members (7):
1. , CCN1, CCN2, CCN3, CCN4, CCN5, CCN6

Category: ccn family